Organism: Homo sapiens

Complexes listed under this subunit:
- [this subunit], MAST2 [PDB; PDB:2kyl]
- [this subunit] phosphatase complex: [this subunit] x4 [ComplexPortal, PDB; PMID 14755292; PDB:5bzx, PDB:5bug, PDB:5bzz]

Subunit: PTEN